Organism: Methanosphaerula palustris (strain ATCC BAA-1556 / DSM 19958 / E1-9c)

Member: Pyridoxal 5'-phosphate synthase subunit PdxT, gene pdxT (Mpal_2227), UniProt B8GE19, EC 4.3.3.6, 3.5.1.2
  aldehydo-D-ribose 5-phosphate + D-glyceraldehyde 3-phosphate + L-glutamine = pyridoxal 5'-phosphate + L-glutamate + phosphate + 3 H2O + H(+) [RHEA:31507]
  L-glutamine + H2O = L-glutamate + NH4(+) [RHEA:15889]
  Evidence for the pathway: by sequence model

Pathway: pyridoxal 5'-phosphate biosynthesis (cofactor biosynthesis) in Methanosphaerula palustris (strain ATCC BAA-1556 / DSM 19958 / E1-9c).
